Large1 mouse PMID:17803675
Organism: Mus musculus
Type: Gene Ontology causal activity model

Activities:
1. activity of Large1 [PMID 17803675]
   occurs in: brain [PMID 17803675]
   is causally upstream of or within potassium ion transmembrane transport [PMID 17803675]

2. activity of Large1 [PMID 17803675]
   occurs in: brain [PMID 17803675]
   is causally upstream of or within water transport [PMID 17803675]

3. activity of Large1 [PMID 17803675]
   occurs in: astrocyte [PMID 17803675]
   is causally upstream of or within potassium ion transmembrane transport [PMID 17803675]

4. activity of Large1 [PMID 17803675]
   occurs in: astrocyte [PMID 17803675]
   is causally upstream of or within water transport [PMID 17803675]

5. activity of Large1 [PMID 17803675]
   occurs in: brain [PMID 17803675]
   is causally upstream of or within gene expression [PMID 17803675]

6. activity of Large1 [PMID 17803675]
   occurs in: astrocyte [PMID 17803675]
   is causally upstream of or within gene expression [PMID 17803675]

7. activity of Large1 [PMID 17803675]
   is causally upstream of or within protein localization to membrane [PMID 17803675]

8. activity of Large1 [PMID 17803675]
   is causally upstream of or within intracellular protein localization [PMID 17803675]

Gene products: Large1